Ormdl2 (MGI:MGI:1914094)
Organism: Mus musculus
Type: Gene Ontology causal activity model

Annotated activities:
- Ormdl2 has no recorded molecular function [no data found: GO_REF:0000015]
- Ormdl2 acts causally upstream of or within negative regulation of ceramide biosynthetic process [sequence orthology: PMID 25691431]